Pseudomonas aeruginosa KDO-lipidA (cpd17055) in ModelSEED biochemistry

formula C88H157N2O32P2, charge 0

Formed in:
- CMP-KDO + Pseudomonas aeruginosa Lipid A <=> CMP + H+ + Pseudomonas aeruginosa KDO-lipidA (rxn13878)
Consumed in:
- CMP-KDO + Pseudomonas aeruginosa KDO-lipidA <=> CMP + H+ + Pseudomonas aeruginosa KDO2-lipidA (rxn13879)